Type: peptide

Targets:
1. GluK1 [GRIK1] (allosteric modulator, positive, non-selective; human)
2. GluK2 [GRIK2] (allosteric modulator, positive, non-selective; human)

Ligand: concanavalin A